# PDPK1, 3-phosphoinositide dependent protein kinase 1 (Homo sapiens)

Lipid-related gene in the LIPID MAPS Proteome Database (LMP000506). Gene ID 5170. UniProt O15530.

Synonyms: PDK1; PDPK2; PRO0461
Alternate names: 3-phosphoinositide-dependent protein kinase 1; PkB kinase like gene 1; 3-phosphoinositide dependent protein kinase-1; 3-phosphoinositide-dependent protein kinase 2 pseudogene
Map Location: 16p13.3
EC Number: 2.7.11.1
Catalytic Activity: ATP + a protein = ADP + a phosphoprotein.
Enzyme Regulation: Homodimerization regulates its activity by maintaining the kinase in an autoinhibitory conformation. NPRL2 down-regulates its activity by interfering with tyrosine phosphorylation at the Tyr-9, Tyr-373 and Tyr-376 residues. The 14-3-3 protein YWHAQ acts as a negative regulator by association with the residues surrounding the Ser-241 residue. STRAP positively regulates its activity by enhancing its autophosphorylation and by stimulating its dissociation from YWHAQ. SMAD2, SMAD3, SMAD4 and SMAD7 also positively regulate its activity by stimulating its dissociation from YWHAQ. Activated by phosphorylation on Tyr-9, Tyr-373 and Tyr-376 by INSR in response to insulin. {ECO
Function: Serine/threonine kinase which acts as a master kinase, phosphorylating and activating a subgroup of the AGC family of protein kinases. Its targets include: protein kinase B (PKB/AKT1, PKB/AKT2, PKB/AKT3), p70 ribosomal protein S6 kinase (RPS6KB1), p90 ribosomal protein S6 kinase (RPS6KA1, RPS6KA2 and RPS6KA3), cyclic AMP-dependent protein kinase (PRKACA), protein kinase C (PRKCD and PRKCZ), serum and glucocorticoid-inducible kinase (SGK1, SGK2 and SGK3), p21-activated kinase-1 (PAK1), protein kinase PKN (PKN1 and PKN2). Plays a central role in the transduction of signals from insulin by providing the activating phosphorylation to PKB/AKT1, thus propagating the signal to downstream targets controlling cell proliferation and survival, as well as glucose and amino acid uptake and storage. Negatively regulates the TGF-beta-induced signaling by: modulating the association of SMAD3 and SMAD7 with TGF-beta receptor, phosphorylating SMAD2, SMAD3, SMAD4 and SMAD7, preventing the nuclear translocation of SMAD3 and SMAD4 and the translocation of SMAD7 from the nucleus to the cytoplasm in response to TGF-beta. Activates PPARG transcriptional activity and promotes adipocyte differentiation. Activates the NF-kappa-B pathway via phosphorylation of IKKB. The tyrosine phosphorylated form is crucial for the regulation of focal adhesions by angiotensin II. Controls proliferation, survival, and growth of developing pancreatic cells. Participates in the regulation of Ca(2+) entry and Ca(2+)-activated K(+) channels of mast cells. Essential for the motility of vascular endothelial cells (ECs) and is involved in the regulation of their chemotaxis. Plays a critical role in cardiac homeostasis by serving as a dual effector for cell survival and beta-adrenergic response. Plays an important role during thymocyte development by regulating the expression of key nutrient receptors on the surface of pre-T cells and mediating Notch-induced cell growth and proliferative responses. Provides negative feedback inhibition to toll-like receptor-mediated NF- kappa-B activation in macrophages. Isoform 3 is catalytically inactive. {ECO
Induction: Stimulated by insulin, and the oxidants hydrogen peroxide and peroxovanadate.
Ptm: Autophosphorylated; autophosphorylation is inhibited by the apoptotic C-terminus cleavage product of PKN2.
Ptm: Monoubiquitinated in the kinase domain, deubiquitinated by USP4.
Ptm: Phosphorylation on Ser-241 in the activation loop is required for full activity. PDPK1 itself can autophosphorylate Ser-241, leading to its own activation. Autophosphorylation is inhibited by the apoptotic C-terminus cleavage product of PKN2 (By similarity). Tyr-9 phosphorylation is critical for stabilization of both PDPK1 and the PDPK1/SRC complex via HSP90-mediated protection of PDPK1 degradation. Angiotensin II stimulates the tyrosine phosphorylation of PDPK1 in vascular smooth muscle in a calcium- and SRC-dependent manner. Phosphorylated on Tyr-9, Tyr-373 and Tyr-376 by INSR in response to insulin. Palmitate negatively regulates autophosphorylation at Ser-241 and palmitate-induced phosphorylation at Ser-529 and Ser-501 by PKC/PRKCQ negatively regulates its ability to phosphorylate PKB/AKT1. Phosphorylation at Thr-354 by MELK partially inhibits kinase activity, the inhibition is cooperatively enhanced by phosphorylation at Ser-394 and Ser-398 by MAP3K5. {ECO
Similarity: Belongs to the protein kinase superfamily. AGC Ser/Thr protein kinase family. PDPK1 subfamily.
Similarity: Contains 1 PH domain.
Similarity: Contains 1 protein kinase domain.
Subcellular Location: Cytoplasm. Nucleus. Cell membrane; Peripheral membrane protein. Cell junction, focal adhesion. Note=Tyrosine phosphorylation seems to occur only at the cell membrane. Translocates to the cell membrane following insulin stimulation by a mechanism that involves binding to GRB14 and INSR. SRC and HSP90 promote its localization to the cell membrane. Its nuclear localization is dependent on its association with PTPN6 and its phosphorylation at Ser-396. Restricted to the nucleus in neuronal cells while in non-neuronal cells it is found in the cytoplasm. The Ser-241 phosphorylated form is distributed along the perinuclear region in neuronal cells while in non- neuronal cells it is found in both the nucleus and the cytoplasm. IGF1 transiently increases phosphorylation at Ser-241 of neuronal PDPK1, resulting in its translocation to other cellular compartments. The tyrosine-phosphorylated form colocalizes with PTK2B in focal adhesions after angiotensin II stimulation.
Subunit: Homodimer in its autoinhibited state. Active as monomer. Interacts with NPRL2, PPARG, PAK1, PTK2B, GRB14, PKN1 (via C- terminus), STRAP and IKKB. The Tyr-9 phosphorylated form interacts with SRC, RASA1 and CRK (via their SH2 domains). Interacts with SGK3 in a phosphorylation-dependent manner. The tyrosine- phosphorylated form interacts with PTPN6. The Ser-241 phosphorylated form interacts with YWHAH and YWHAQ. Binds INSR in response to insulin. Interacts (via PH domain) with SMAD3, SMAD4 and SMAD7. Interacts with PKN2; the interaction stimulates PDPK1 autophosphorylation, its PI(3,4,5)P3-dependent kinase activity toward 'Ser-473' of AKT1 but also activates its kinase activity toward PRKCD and PRKCZ. {ECO
Tissue Specificity: Appears to be expressed ubiquitously. The Tyr- 9 phosphorylated form is markedly increased in diseased tissue compared with normal tissue from lung, liver, colon and breast.
KEGG pathways: AMPK signaling pathway; FoxO signaling pathway; Proteoglycans in cancer; Thyroid hormone signaling pathway
GO function: 3-phosphoinositide-dependent protein kinase activity (IDA); ATP binding (IEA); kinase activity (EXP); phospholipase activator activity (IMP); phospholipase binding (IPI); protein serine/threonine kinase activity (IDA)
GO process: Fc-epsilon receptor signaling pathway (TAS); T cell costimulation (TAS); T cell receptor signaling pathway (TAS); actin cytoskeleton organization (TAS); activation of protein kinase B activity (IDA); blood coagulation (TAS); calcium-mediated signaling (IMP); cell migration (IMP); cellular response to epidermal growth factor stimulus (IMP); cellular response to insulin stimulus (IMP); epidermal growth factor receptor signaling pathway (IMP); extrinsic apoptotic signaling pathway (IMP); fibroblast growth factor receptor signaling pathway (TAS); focal adhesion assembly (IEA); hyperosmotic response (IEA); innate immune response (TAS); insulin receptor signaling pathway (TAS); intracellular signal transduction (IDA); negative regulation of cardiac muscle cell apoptotic process (IEA); negative regulation of protein kinase activity (IDA); negative regulation of toll-like receptor signaling pathway (IEA); negative regulation of transforming growth factor beta receptor signaling pathway (IDA); neurotrophin TRK receptor signaling pathway (TAS); peptidyl-threonine phosphorylation (IDA); phosphatidylinositol-mediated signaling (TAS); platelet activation (TAS); positive regulation of establishment of protein localization to plasma membrane (IMP); positive regulation of phospholipase activity (IMP); positive regulation of release of sequestered calcium ion into cytosol (IDA); protein autophosphorylation (TAS); protein phosphorylation (IDA); regulation of I-kappaB kinase/NF-kappaB signaling (IMP); regulation of endothelial cell migration (IEA); regulation of mast cell degranulation (IEA); regulation of transcription, DNA-templated (IEA); synaptic transmission (TAS); transcription, DNA-templated (IEA); type B pancreatic cell development (IEA)
GO component: cell junction (IEA); cell projection (IDA); cytoplasm (IDA); cytoplasmic membrane-bounded vesicle (IEA); cytosol (TAS); nucleoplasm (TAS); plasma membrane (IDA)
Domains: Pleckstrin homology-like domain; Protein kinase domain; Protein kinase, ATP binding site; Protein kinase-like domain; Serine/threonine-protein kinase, active site; Serine/threonine/dual specificity protein kinase, catalytic domain